C1b-C1b:O1a+*-*+X:C2b-C2b
KEGG reaction class RC01340 (atom-type changes at the reaction centre, the different atoms and the matched atoms)

Substrate-product pairs:
* trans-1,3-Dichloropropene / trans-3-Chloro-2-propene-1-ol
* cis-1,3-Dichloropropene / cis-3-Chloro-2-propene-1-ol

Reactions:
* trans-1,3-Dichloropropene + H2O <=> trans-3-Chloro-2-propene-1-ol + Hydrochloric acid (R05367)
* cis-1,3-Dichloropropene + H2O <=> cis-3-Chloro-2-propene-1-ol + Hydrochloric acid (R05368)

Pathways:
* Chloroalkane and chloroalkene degradation (rn00625)
* Metabolic pathways (rn01100)
* Microbial metabolism in diverse environments (rn01120)

Orthologs:
* haloalkane dehalogenase [EC:3.8.1.5] (K01563)
